ponceau 6R
Homo sapiens, Comparative Toxicogenomics Database, MeSH C017664

Effects on cell and tissue processes:
- ponceau 6R results in decreased viral process, in Muscles, Cell Line, Tumor (PMID 31167919)
